Angiotensin Maturation 3 (Mouse)
GO-CAM causal activity model. Organism: Mus musculus.
This pathway describes the processing of angiotensin -> angiotensin I -> angiotensin II -> angiotensin (1-7) -> angiotensin (1-4) -> angiotensin (1-2), which is the ligand for Gprc6a.
wasDerivedFrom: gomodel:R-HSA-2022377

Activities in causal order:
1. receptor ligand activity, enabled by Agt [PMID 28559246]
   occurs in: extracellular region (part of islets of Langerhans) [PMID 28559246]
   part of: adenylate cyclase-activating G protein-coupled receptor signaling pathway (part of positive regulation of insulin secretion involved in cellular response to glucose stimulus) [PMID 28559246]
   directly positively regulates (+) step 2 (Gprc6a G protein-coupled peptide receptor activity) [PMID 27217404]
2. G protein-coupled peptide receptor activity, enabled by Gprc6a [PMID 28559246]
   occurs in: islets of Langerhans [PMID 28559246]
   part of: adenylate cyclase-activating G protein-coupled receptor signaling pathway (part of positive regulation of insulin secretion involved in cellular response to glucose stimulus) [PMID 28559246]
3. gene expression
   output: Agt
4. metallocarboxypeptidase activity, enabled by Ace2 [PMID 23462816]
   water + angiotensin II => Ile(5)-angiotensin II (1-7) dizwitterion
   occurs in: extracellular region (part of islets of Langerhans) [PMID 26029927]
   part of: angiotensin maturation [PMID 23462816]
5. metallocarboxypeptidase activity, enabled by Mme [PMID 28559246]
   Ile(5)-angiotensin II (1-7) dizwitterion + water => Agt
   occurs in: extracellular region (part of islets of Langerhans) [PMID 28559246]
   part of: angiotensin maturation
6. metallocarboxypeptidase activity, enabled by Mme [PMID 28559246]
   Agt + water => Agt
   occurs in: extracellular region (part of islets of Langerhans) [PMID 28559246]
   part of: angiotensin maturation [PMID 28559246]
7. aspartic-type endopeptidase activity, enabled by Ren1 [PMID 6337154]
   water + Agt => angiotensin I dizwitterion
   part of: angiotensin maturation [PMID 6337154]
8. metallopeptidase activity, enabled by Ace [PMID 18158355]
   angiotensin I dizwitterion => angiotensin II
   occurs in: extracellular region [PMID 18158355]
   part of: angiotensin maturation [PMID 18158355]

Gene products: Ace, Ace2, Agt, Gprc6a, Mme, Ren1